Bmpr1b (MGI:MGI:107191)
Organism: Mus musculus
Type: Gene Ontology causal activity model

Annotated activities:
- Bmpr1b acts causally upstream of or within cell differentiation (occurs in future spinal cord; results in acquisition of features of interneuron) [genetic interaction: PMID 15469980]
- Bmpr1b acts causally upstream of or within cartilage condensation [mutant phenotype: PMID 10631181]
- Bmpr1b acts causally upstream of or within chondrocyte differentiation [genetic interaction: PMID 18363966]
- Bmpr1b acts causally upstream of or within positive regulation of extrinsic apoptotic signaling pathway via death domain receptors [genetic interaction: PMID 18363966]
- Bmpr1b acts causally upstream of or within retina development in camera-type eye (results in development of retina) [mutant phenotype: PMID 12654290]
- Bmpr1b acts causally upstream of or within cell differentiation (occurs in lens fiber; results in acquisition of features of crystallin accumulating cell) [mutant phenotype: PMID 12117821]
- Bmpr1b acts causally upstream of or within camera-type eye development (results in development of retina) [genetic interaction: PMID 15673568]
- Bmpr1b acts causally upstream of or within retinal ganglion cell axon guidance (occurs in optic nerve; occurs in retinal ganglion cell) [mutant phenotype: PMID 12654290]
- Bmpr1b acts causally upstream of or within BMP signaling pathway [mutant phenotype: PMID 11376112]
- Bmpr1b acts causally upstream of or within cell surface receptor protein serine/threonine kinase signaling pathway [genetic interaction: PMID 18363966]
- Bmpr1b acts causally upstream of or within transforming growth factor beta receptor signaling pathway [author statement supported by traceable reference: PMID 10631181]
- Bmpr1b acts causally upstream of or within eye development (results in development of lens fiber) [mutant phenotype: PMID 12117821]
- Bmpr1b acts causally upstream of or within dorsal/ventral pattern formation (occurs in retina) [genetic interaction: PMID 15673568]
- Bmpr1b has protein binding; input Rasl11b [physical interaction: PMID 15239668]
- Bmpr1b has transforming growth factor beta receptor activity [author statement supported by traceable reference: PMID 10631181]
- Bmpr1b has transforming growth factor beta receptor activity, type I [mutant phenotype: PMID 11376112]